MNXR184444: secologanin synthase

Reaction: loganate + Reduced flavin + O2 = Flavin + 2 H2O
Not balanced or not checked.
Compounds:
- loganate (MNXM2252; chebi:18052), C16H23O10, charge -1, SMILES C[C@@H]1[C@H]2[C@H](O[C@@H]3O[C@H](CO)[C@@H](O)[C@H](O)[C@H]3O)OC=C(C(=O)[O-])[C@H]2C[C@@H]1O
- Reduced flavin (MNXM728242; seedM:cpd21035), C12H11N4O2*, charge 0, SMILES [*]N1C2=CC(C)=C(C)C=C2NC2C(=O)NC(=O)N=C21
- O2 (MNXM735438; chebi:15379), O2, charge 0, SMILES O=O
- Flavin (MNXM729101; seedM:cpd11630), C12H9N4O2*, charge 0, SMILES [*]N1C2=CC(C)=C(C)C=C2N=C2C(=O)NC(=O)N=C21
- H2O (WATER; mnx:WATER), H2O, charge 0, SMILES [H]O[H]
EC numbers: 1.14.19.62 (secologanin synthase)

The same reaction in each source database:
- ModelSEED rxn42142: O2 + Loganate + Reduced flavin = 2 H2O + Flavin
